Reaction: 2-Hydroxy-3-carboxy-6-oxo-7-methylocta-2,4-dienoate <-> CO2 + 2-Hydroxy-6-oxo-7-methylocta-2,4-dienoate (SABIO-RK)
Pathways: Degradation of aromatic compounds; Metabolic pathways; Microbial metabolism in diverse environments; Xylene degradation
KEGG Reaction: R05377